Nitric oxide reduction in Salmonella gallinarum (strain 287/91 / NCTC 13346)

Class: Nitrogen metabolism

Member: Anaerobic nitric oxide reductase transcription regulator NorR, gene norR (SG2742), UniProt B5RDG4
  Function: Required for the expression of anaerobic nitric oxide (NO) reductase, acts as a transcriptional activator for at least the norVW operon. Activation also requires sigma-54.
  Evidence for the pathway: by sequence model
Member: Nitric oxide reductase FlRd-NAD(+) reductase, gene norW (SG2744), UniProt B5RDG6, EC 1.18.1.-
  2 reduced [nitric oxide reductase rubredoxin domain] + NAD(+) + H(+) = 2 oxidized [nitric oxide reductase rubredoxin domain] + NADH [RHEA:42960]
  Cofactors: FAD
  Location: Cytoplasm
  Evidence for the pathway: by sequence model
